Pathway: nucleotide-sugar metabolism
Organism: Streptococcus pyogenes serotype M1

Class: Carbohydrate metabolism

Member: UTP--glucose-1-phosphate uridylyltransferase 1, gene hasC1 (SPy_2202), UniProt P0C0I9, EC 2.7.7.9
  alpha-D-glucose 1-phosphate + UTP + H(+) = UDP-alpha-D-glucose + diphosphate [RHEA:19889]
Member: UTP--glucose-1-phosphate uridylyltransferase 2, gene hasC2 (SPy_0224), UniProt P67068, EC 2.7.7.9
  alpha-D-glucose 1-phosphate + UTP + H(+) = UDP-alpha-D-glucose + diphosphate [RHEA:19889]
